Type: synthetic organic

Targets:
5-HT1A receptor [Htr1a] (agonist; pKi 7.2; rat; PMID 9050026)
5-HT1B receptor [Htr1b] (agonist; pKi 7.4; rat; PMID 9050026)
5-HT1B receptor [HTR1B] (agonist; pKi 7.7; human; PMID 9050026)
5-HT1D receptor [HTR1D] (agonist; pKi 8.4; human; PMID 9050026)

Ligand: avitriptan